Pathway figure: KEAP1-NRF2 modulation in cancers such as RCCs
Paper: Role of the KEAP1-NRF2 Axis in Renal Cell Carcinoma. Sara Clerici, et al. Cancers (Basel). 2020 Nov;12(11):3458. PMC7699726, F2
Possible Homo sapiens genes, matched automatically to the figure's text: PRCC, VHL, TSC2, TSC1, MTOR, KEAP1, FH, IK, CUL1, FYN, SIRT1, ABL1, BRAF, KRAS, MYC

Caption: KEAP1-NRF2 modulation in cancers such as RCCs. The main pathways involved in KEAP1-NRF2 are epigenetic, transcriptional, and post-translational regulation in cancer. These pathways are generally mutated and deregulated in ccRCC or PRCC, thus they can account for the aberrant and persistent NRF2 activation observed in these tumor types. Dashed arrows indicate an indirect link between the two interactors of the pathway. Post-translational modifications are indicated as phosphorylation (P), ubiquitination (Ub), acetylation (Ac), and succination (2SC). Red dots on KEAP1 promoter indicate methylations.
